enabled by SET2 Scer
Organism: Saccharomyces cerevisiae S288C
Type: Gene Ontology causal activity model
Gene products: SET2

Activities:
1. activity of SET2 [mutant phenotype: PMID 35263330]
   is causally upstream of or within transcription-coupled nucleotide-excision repair [mutant phenotype: PMID 35263330]